EC 4.2.2.1: hyaluronate lyase (BRENDA) (part 5 of 6)
Reaction: [hyaluronate]n = (4-deoxy-beta-D-gluc-4-enuronosyl)-N-acetyl-D-glucosamine-[hyaluronate]n-m-1 + 2 3-(4-deoxy-beta-D-gluc-4-enuronosyl)-N-acetyl-D-glucosamine + hyaluronate

Subunits:
- 3 different form of 118, 111, and 92 kDa, the 118 kDa form is inactive; Streptococcus agalactiae [Li 2001b]
- N-terminal alpha- and C-terminal beta-domain structure determination, determination of interface residues, overview; Streptococcus pneumoniae [Li 2000]
- domain structure, overview; Streptomyces hyalurolyticus [Stern 2006]
- enzyme consists of 2 structural domains, C-terminal and N-terminal, each of which folds and unfolds independent from the other due to lack of cooperative interactions between them, structure determination; Streptococcus pneumoniae [Akhtar 2003]
- enzyme is composed of 2 domains, alpha-helical alpha-domain and beta-sheet beta-domain, which are structurally and functionally distinct; Streptococcus agalactiae [Mello 2002]
- extended trimeric conformation, homology modeling using the crystal structure of HylP1 from Streptococcus pyogenes SF370 (PDB ID-2C3F) as a template, domain structure, overview; Streptococcus pyogenes phage H4489A [Singh 2014]
- structure analysis, active site structure and hydrophobic patch, structure-function relationship; Streptococcus pneumoniae [Rigden 2006a]
- the enzyme contains a distorted (alpha/alpha)5-6 barrel composed of alpha-helices inside and out, substrate binding is facilitated by the predominantly positive and hydrophobic cleft located at the top of the wider end of the barrel nested among helices and interhelix loops, domain structure, overview; Streptococcus agalactiae, Streptococcus pneumoniae [Stern 2006]
- the enzyme is very short in sequence and different in structure compared to enzymes of other species; Streptococcus pyogenes phage H4489A [Stern 2006]
- the three-dimensional enzyme structure contains a catalytic alpha-domain at the N-terminus and a C-terminal supportive cell-wall-anchoring beta-domain connected by a short peptide linker; Streptococcus pneumoniae, Streptococcus agalactiae [Akhtar 2004]
- three-dimensional structure analysis, active site structure and hydrophobic patch, structure-function relationship; Streptococcus agalactiae [Rigden 2006a]
- three-dimensional structure analysis, unfolding process using 1-4 M guanidinium hydrochloride, effects of unfolding on the structure, transitions, kinetics, overview; Streptococcus pyogenes phage H10403 [Mishra 2006]
- x * 100000, SDS-PAGE, x * 85000, SDS-PAGE, x * 75000-50000, trypsin digested enzyme, SDS-PAGE; Streptococcus agalactiae [Oettl 2003]
- x * 107000, amino acid sequence calculation; Streptococcus pneumoniae [Hynes 2000]
- x * 110000, SDS-PAGE; Streptococcus dysgalactiae subsp. equisimilis [Ozegowski 1981]
- x * 114000, amino acid sequence calculation; Clostridium perfringens [Hynes 2000]
- x * 120000, SDS-PAGE; Neobacillus niacini [Kurata 2015]
- x * 121000, amino acid sequence calculation; Streptococcus agalactiae [Hynes 2000]
- x * 126000, SDS-PAGE; Cutibacterium acnes [Ingham 1979]
- x * 39500, SDS-PAGE; Streptococcus pyogenes phage H4489A [Baker 2002]
- x * 40000, about, recombinant His6-tagged enzyme, SDS-PAGE; Streptococcus pyogenes phage H4489A [El-Safory 2011]
- x * 41000, N-terminal domain, SDS-PAGE, x * 41000, C-terminal domain, SDS-PAGE; Streptococcus pneumoniae [Akhtar 2003]
- x * 42000, SDS-PAGE; Streptococcus equi subsp. equi 4047 [Lindsay 2009]
- x * 44000 + x * 47000, HYAL3 in sperm, SDS-PAGE; Mus musculus [Reese 2010]
- x * 47000 + x * 55000, HYAL3 in sperm, SDS-PAGE; Homo sapiens [Reese 2010]
- x * 50000, SDS-PAGE; Streptococcus sp. [Hill 1976]
- x * 54260, sequence calculation; Streptococcus suis [Allen 2004]
- x * 73700, SDS-PAGE; Arthrobacter globiformis [Zhu 2017]
- x * 82000, amino acid sequence calculation; Cutibacterium acnes [Hynes 2000]
- x * 83208, mutant W292A, mass spectrometry, x * 83273, mutant F343V, mass spectrometry, x * 83097, mutant W291A/W292A, mass spectrometry, x * 83102, mutant W292A/F343V, mass spectrometry, x * 83027, mutant W291A/W292A/F343V, mass spectrometry; Streptococcus pneumoniae [Nukui 2003]
- x * 92000, SDS-PAGE; Streptococcus agalactiae [Mello 2002]
- x * 92000, amino acid sequence calculation; Staphylococcus aureus [Hynes 2000]
- x 82000, calculation from nucleotide sequence; Cutibacterium acnes [Steiner 1997]
- homotrimer (pH 7.0, aggregation at pH 5.0, gel filtration, SDS-PAGE after chemical cross-linking); Streptococcus pyogenes phage H10403 [Mishra 2009]
- monomer (1 * 80000, SDS-PAGE); Streptococcus pneumoniae [Jedrzejas 1998b]
- monomer (x * 83218, calculation from nucleotide sequence); Streptococcus pneumoniae [Jedrzejas 1998b]
- More homology model from crystal structure; Streptococcus agalactiae [Pritchard 2000]
- trimer (3 * 36000-36900, SDS-PAGE and ESI-MS); Streptococcus pyogenes phage H10403 [Mishra 2006]
- trimer (3 * 40000, SDS-PAGE); Streptococcus pyogenes phage H4489A [Singh 2014]
- trimer (the enzyme belongs to PL subfamily 8, which has an overall alpha/alpha + beta architecture); Streptococcus pneumoniae [Zheng 2012]

Molecular weight:
- 100000 Da (x * 100000, SDS-PAGE, x * 85000, SDS-PAGE, x * 75000-50000, trypsin digested enzyme, SDS-PAGE); Streptococcus agalactiae [Oettl 2003]
- 107000 Da (x * 107000, amino acid sequence calculation); Streptococcus pneumoniae [Hynes 2000]
- 110000 Da (gel filtration); Streptococcus pyogenes phage H10403 [Mishra 2009]
- 110000 Da (recombinant enzyme, gel filtration); Streptococcus pyogenes phage H10403 [Mishra 2006]
- 110000 Da (x * 110000, SDS-PAGE); Streptococcus dysgalactiae subsp. equisimilis [Ozegowski 1981]
- 111000 Da (pro-form, gel filtration); Streptococcus agalactiae [Jedrzejas 2000]
- 114000 Da (x * 114000, amino acid sequence calculation); Clostridium perfringens [Hynes 2000]
- 120000 Da (recombinant enzyme, glutaraldehyde cross-linking); Streptococcus pyogenes phage H4489A [Singh 2014]
- 121000 Da (x * 121000, amino acid sequence calculation); Streptococcus agalactiae [Hynes 2000]
- 126000 Da (x * 126000, SDS-PAGE); Cutibacterium acnes [Ingham 1979]
- 126500-130000 Da (amino acid sequence calculation and native PAGE); Streptococcus suis [Allen 2004]
- 39500 Da (x * 39500, SDS-PAGE); Streptococcus pyogenes phage H4489A [Baker 2002]
- 40000 Da (3 * 40000, SDS-PAGE); Streptococcus pyogenes phage H4489A [Singh 2014]
- 40000 Da (x * 40000, about, recombinant His6-tagged enzyme, SDS-PAGE); Streptococcus pyogenes phage H4489A [El-Safory 2011]
- 41000 Da (x * 41000, N-terminal domain, SDS-PAGE, x * 41000, C-terminal domain, SDS-PAGE); Streptococcus pneumoniae [Akhtar 2003]
- 42000 Da (x * 42000, SDS-PAGE); Streptococcus equi subsp. equi 4047 [Lindsay 2009]
- 44000 Da (x * 44000 + x * 47000, HYAL3 in sperm, SDS-PAGE); Mus musculus [Reese 2010]
- 47000 Da (x * 44000 + x * 47000, HYAL3 in sperm, SDS-PAGE); Mus musculus [Reese 2010]
- 47000 Da (x * 47000 + x * 55000, HYAL3 in sperm, SDS-PAGE); Homo sapiens [Reese 2010]
- 50000 Da (x * 50000, SDS-PAGE); Streptococcus sp. [Hill 1976]
- 54260 Da (x * 54260, sequence calculation); Streptococcus suis [Allen 2004]
- 55000 Da (x * 47000 + x * 55000, HYAL3 in sperm, SDS-PAGE); Homo sapiens [Reese 2010]
- 70000 Da (gel filtration); Streptococcus sp. [Hill 1976]
- 70000-75000 Da (gel filtration); Streptococcus pyogenes [Gerlach 1972a]
- 80000 Da (1 * 80000, SDS-PAGE); Streptococcus pneumoniae [Jedrzejas 1998b]
- 82000 Da (x * 82000, amino acid sequence calculation); Cutibacterium acnes [Hynes 2000]
- 83027 Da (x * 83208, mutant W292A, mass spectrometry, x * 83273, mutant F343V, mass spectrometry, x * 83097, mutant W291A/W292A, mass spectrometry, x * 83102, mutant W292A/F343V, mass spectrometry, x * 83027, mutant W291A/W292A/F343V, mass spectrometry); Streptococcus pneumoniae [Nukui 2003]
- 83097 Da (x * 83208, mutant W292A, mass spectrometry, x * 83273, mutant F343V, mass spectrometry, x * 83097, mutant W291A/W292A, mass spectrometry, x * 83102, mutant W292A/F343V, mass spectrometry, x * 83027, mutant W291A/W292A/F343V, mass spectrometry); Streptococcus pneumoniae [Nukui 2003]
- 83102 Da (x * 83208, mutant W292A, mass spectrometry, x * 83273, mutant F343V, mass spectrometry, x * 83097, mutant W291A/W292A, mass spectrometry, x * 83102, mutant W292A/F343V, mass spectrometry, x * 83027, mutant W291A/W292A/F343V, mass spectrometry); Streptococcus pneumoniae [Nukui 2003]
- 83208 Da (x * 83208, mutant W292A, mass spectrometry, x * 83273, mutant F343V, mass spectrometry, x * 83097, mutant W291A/W292A, mass spectrometry, x * 83102, mutant W292A/F343V, mass spectrometry, x * 83027, mutant W291A/W292A/F343V, mass spectrometry); Streptococcus pneumoniae [Nukui 2003]
- 83218 Da (x * 83218, calculation from nucleotide sequence); Streptococcus pneumoniae [Jedrzejas 1998b]
- 83273 Da (x * 83208, mutant W292A, mass spectrometry, x * 83273, mutant F343V, mass spectrometry, x * 83097, mutant W291A/W292A, mass spectrometry, x * 83102, mutant W292A/F343V, mass spectrometry, x * 83027, mutant W291A/W292A/F343V, mass spectrometry); Streptococcus pneumoniae [Nukui 2003]
- 83280 Da (mass spectrometry experiments); Streptococcus pneumoniae [Jedrzejas 1998b]
- 84000 Da (gel filtration); Staphylococcus aureus [Rautela 1973, Arvidson 1983]
- 84000 Da (isoenzyme C, gel filtration); Staphylococcus aureus [Abramson 1973]
- 85000 Da (x * 100000, SDS-PAGE, x * 85000, SDS-PAGE, x * 75000-50000, trypsin digested enzyme, SDS-PAGE); Streptococcus agalactiae [Oettl 2003]
- 85110 Da (gel filtration); Cutibacterium acnes [Ingham 1979]
- 90000 Da (gel filtration); Streptococcus dysgalactiae subsp. equisimilis [Ozegowski 1981]
- 91000-107000 Da (the recombinantly expressed enzyme exists in different proteolytically fragmented forms of the full-length enzyme with Mr of 107 kDa); Streptococcus pneumoniae [Akhtar 2004]
- 92000 Da (autocatalytically processed enzyme, gel filtration); Streptococcus agalactiae [Jedrzejas 2000]
- 92000 Da (gel filtration); Streptococcus agalactiae [Akhtar 2006]
- 92000 Da (x * 92000, SDS-PAGE); Streptococcus agalactiae [Mello 2002]
- 92000 Da (x * 92000, amino acid sequence calculation); Staphylococcus aureus [Hynes 2000]

pH optimum:
- 4.8-6; Staphylococcus aureus [Vesterberg 1968]
- 5; Streptococcus agalactiae [Salmen 2005]
- 5-7.4 (assay at); Streptococcus agalactiae [Braun 2011]
- 5.3; Staphylococcus aureus [Arvidson 1983]
- 5.5; Streptococcus pyogenes phage H4489A [El-Safory 2011]
- 5.5 (assay at); Streptococcus suis [Allen 2004]
- 5.9; Streptococcus pyogenes [Gerlach 1972a]
- 6; Streptococcus sp., Streptococcus pyogenes phage H4489A, Arthrobacter globiformis, Streptococcus equi subsp. zooepidemicus, Neobacillus niacini [Hill 1976, Baker 2002, Yang 2006, Zhu 2017, Sun 2015, Kurata 2015]
- 6 (and a second optimum at pH 8.6); Staphylococcus aureus [Abramson 1973, Abramson 1968]
- 6 (assay at); Streptococcus pneumoniae, Streptomyces hyalurolyticus, Streptococcus agalactiae, Streptococcus pyogenes phage H10403, Streptococcus pyogenes phage H4489A [Kelly 2001, Suzuki 2001, Li 2001a, Akhtar 2003, Nukui 2003, Maccari 2004, Kuehn 2004, Mishra 2006, Singh 2014]
- 6-7 (Hyal-2); Homo sapiens [Harada 2007]
- 6.2 (phosphate buffer, assay at); Streptococcus dysgalactiae, Streptomyces hyalurolytics [Suzuki 2002]
- 6.4; Cutibacterium acnes [Ingham 1979]
- 6.5 (assay at); Streptomyces hyalurolyticus [Okorukwu 2003]
- 7; Streptococcus equi subsp. equi 4047 [Lindsay 2009]
- 8.6; Staphylococcus aureus [Abramson 1968]
- 8.6 (and a second optimum at pH 6.0); Staphylococcus aureus [Abramson 1973]

pH range:
- 3-7 (high activity at pH 3.0-4.0, lower activity at pH 7.0); Mus musculus [Reese 2010]
- 3-8 (activity range, profile overview); Streptococcus pyogenes phage H4489A [El-Safory 2011]
- 4.6-7 (pH 4.6: about 75% of maximal activity, pH 7.0: about 45% of maximal activity); Staphylococcus aureus [Vesterberg 1968]
- 5-8 (pH 5.0: about 60% of maximal activity, pH 8.0: about 45% of maximal activity); Streptococcus pyogenes [Gerlach 1972a]
- 5-9; Arthrobacter globiformis [Zhu 2017]
- 5-9 (pH 5.0: about 40% of maximal activity, pH 9.0: about 55% of maximal activity); Streptococcus pyogenes phage H4489A [Yang 2006]
- 5.5-7.5 (pH 5.5: about 55% of maximal activity, pH 7.5: about 40% of maximal activity); Homo sapiens [Harada 2007]
- 6-6.8 (pH 6.0: optimum, pH 6.8: 40% of maximal activity); Streptococcus sp. [Hill 1976]

Temperature optimum:
- 22 °C (assay at); Streptococcus pneumoniae [Kelly 2001]
- 22 °C (assay at room temperature); Streptomyces hyalurolyticus [Okorukwu 2003]
- 25 °C (assay at); Streptococcus pneumoniae, Streptococcus agalactiae, Streptococcus pyogenes phage H10403, Streptococcus pyogenes phage H4489A [Akhtar 2003, Kuehn 2004, Mishra 2006, Singh 2014]
- 30 assay at; Streptococcus agalactiae [Pritchard 2000]
- 30 °C (assay at); Streptococcus pyogenes phage H4489A [Baker 2002]
- 37 °C; Streptococcus pyogenes phage H4489A, Streptococcus equi subsp. zooepidemicus [El-Safory 2011, Sun 2015]
- 37 °C (50% activity at 44°C); Streptococcus equi subsp. equi 4047 [Lindsay 2009]
- 37 °C (assay at); Streptococcus dysgalactiae, Streptococcus pneumoniae, Streptomyces hyalurolyticus, Streptococcus suis, Streptococcus agalactiae [Suzuki 2002, Li 2001a, Nukui 2003, Maccari 2004, King 2004, Allen 2004, Salmen 2005, Braun 2011]
- 42 °C; Arthrobacter globiformis [Zhu 2017]
- 45 °C; Neobacillus niacini [Kurata 2015]
- 60 °C (assay at); Streptomyces hyalurolytics, Streptomyces hyalurolyticus [Suzuki 2002, Suzuki 2001]

Temperature range:
- 25-50 °C (activity range, profile overview); Streptococcus pyogenes phage H4489A [El-Safory 2011]
- 25-50 °C (at least 47% of maximum activity); Arthrobacter globiformis [Zhu 2017]
- 37 °C (more than 76% of maximum activity); Arthrobacter globiformis [Zhu 2017]
- 50 °C (10% of maximum activity); Neobacillus niacini [Kurata 2015]

pI:
- 4.6-4.7 (isoelectric focusing); Streptococcus pyogenes phage H4489A [Baker 2002]

pH stability:
- 1 (18 h, complete loss of activity); Staphylococcus aureus [Abramson 1973]
- 14 (18 h, complete loss of activity); Staphylococcus aureus [Abramson 1973]
- 2-13 (18 h, stable); Staphylococcus aureus [Abramson 1973]
- 4-7 (purified recombinant enzyme, stable); Streptococcus pyogenes phage H4489A [El-Safory 2011]
- 4.2 (37°C, 1 h, 80% loss of activity); Cutibacterium acnes [Ingham 1979]
- 5-10 (1 h, 37°C, 81% residual activity); Arthrobacter globiformis [Zhu 2017]
- 5-5.8 (37°C, 1 h, stable); Cutibacterium acnes [Ingham 1979]
- 5-9 (stable in presence of Ca2+); Neobacillus niacini [Kurata 2015]
- 5.5 (30 min, irreversible inactivation); Streptococcus sp. [Hill 1976]
- 6-10 (stable in absence of Ca2+); Neobacillus niacini [Kurata 2015]
- 7 (37°C, 1 h, 70% loss of activity); Cutibacterium acnes [Ingham 1979]
- 7 (above pH 7.0, 24 h, irreversible loss of activity); Streptococcus sp. [Hill 1976]
- 8.6 (10 min, complete loss of activity); Streptococcus sp. [Hill 1976]

Thermal stability:
- transition temperatures; Streptococcus pneumoniae [Akhtar 2003]
- 20 °C (room temperature, 3 h, 50% loss of activity); Streptococcus sp. [Hill 1976]
- 20 °C (room temperature, pH 7.2, 15 h, stable); Staphylococcus aureus [Abramson 1968]
- 20 °C (room temperaure, stable); Staphylococcus aureus [Abramson 1973]
- 25-45 °C (purified recombinant enzyme, stable); Streptococcus pyogenes phage H4489A [El-Safory 2011]
- 30-37 °C (120 min, more than 84% residual activity); Arthrobacter globiformis [Zhu 2017]
- 37 °C; Staphylococcus aureus [Abramson 1968]
- 37 °C (1 h, stable); Staphylococcus aureus [Abramson 1973]
- 37 °C (stable); Staphylococcus aureus [Abramson 1973]
- 4 °C (24 h, 40% loss of activity); Staphylococcus aureus [Arvidson 1983]
- 40 °C (15 min, absence of Ca2+, 30% residual lactivity); Neobacillus niacini [Kurata 2015]
- 42 °C (60 min, 43% residual activity); Arthrobacter globiformis [Zhu 2017]
- 45 °C (1 h, inactivation); Streptococcus pyogenes [Gerlach 1972a]
- 45 °C (15 min, stable in presence of Ca2+); Neobacillus niacini [Kurata 2015]
- 50 °C (pH 5.8, 15 min, complete inactivation); Cutibacterium acnes [Ingham 1979]
- 55 °C (partially unfolding); Streptococcus pneumoniae [Akhtar 2003]
- 56 °C (20 min, almost complete loss); Staphylococcus aureus [Abramson 1968]
- 56 °C (unstable at); Staphylococcus aureus [Abramson 1973]

Stability:
- in repeated batch culture, stable during 158.5-245.0 h and probably longer; Streptococcus dysgalactiae subsp. equisimilis [Bautista 1986]
- reducing agents required to stabilize the purified enzyme; Streptococcus sp. [Hill 1976]
- stable through 5 cycles of freezing and thawing; Staphylococcus aureus [Abramson 1968]
- the C-terminal domain is less stable against thermal and guanidine hydrochloride denaturation than the N-terminal domain; Streptococcus pneumoniae [Akhtar 2003]

Storage:
- -20°C, stable for 1 year; Staphylococcus aureus [Abramson 1973, Abramson 1968]
- -20°C, stable for 2 years; Streptococcus sp. [Hill 1976]
- 4°C, stable; Streptococcus pyogenes [Gerlach 1972a]
- frozen 25% loss of activity after 1 week; Staphylococcus aureus [Arvidson 1983]

Oxidation stability:
- no significant difference between aerobic and anaerobic denaturation constants; Streptococcus sp. [Pritchard 1994]

Crystal structure:
- 5 mg/ml Y408 mutant enzyme complexed with tetra- and hexasaccharide hyaluronan substrates, in 10 mM Tris-HCl, pH 7.4, 2 mM EDTA, 1 mM DL-dithiothreitol, against 100 mM sodium cacodylate, pH 6.0, 2.9 M ammonium sulfate, 5 mM EDTA, hanging drop vapour diffusion method, 0.002 ml equal volumes of protein and reservoir solution, 22°C, equilibration against 1 ml reservoir solution, several days, X-ray diffraction structure determination and analysis at 1.52-2.0 A resolution; Streptococcus pneumoniae [Jedrzejas 2002]
- crystal structure analysis; Streptococcus pneumoniae [Stern 2006]
- enzyme complexed with L-ascorbic acid, X-ray diffraction structure determination and analysis at 2.0 A resolution; Streptococcus pneumoniae [Li 2001a]
- enzyme-disaccharide complex, X-ray diffraction structure determination and analysis at 1.7 A resolution, structure modeling; Streptococcus pneumoniae [Ponnuraj 2000]
- enzyme-hyaluronate hexasaccharide substrate complex, hanging drop vapour diffusion method, room temperature, in 10-50 mM hyaluronate hexasaccharide, 0.1 M sodium cacodylate, pH 6.0, 30 mM potassium thiocyanate, 30% PEG monomethyl ester 5000, several days, X-ray diffraction structure determination and analysis at 2.2 A resolution; Streptococcus agalactiae [Mello 2002]
- enzyme-substrate complexes, wild-type enzyme and mutants H399A, and Y408F, each 5 mg/ml in 10 mM Tris-HCl, pH 7.4, 2 mM EDTA, hanging drop vapour diffusion method, equal volumes of protein, 50 mM chondroitin in 10 mM Tris-HCl solution, and reservoir solution, 2 weeks, X-ray diffraction structure determination and analysis at 1.56 A resolution; Streptococcus pneumoniae [Rigden 2003]
- hanging drop vapor diffusion method, 1-decyl-2-(4-sulfamoyloxyphenyl)-1-indol-6-yl sulfamate is co-crystallized in a complex with Streptococcus pneumoniae Hyal; Streptococcus pneumoniae [Rigden 2006b]
- mutant enzymes at 5.1-6.2 mg/ml concentration, hanging drop vapour diffusion method, equal volumes of protein and reservoir solutions, the latter containing 60-65% saturated ammonium sulfate, 0.2 M sodium chloride, 2% dioxane, 500 mM sodium citrate, pH 6.0, X-ray diffraction structure determination and analysis at 1.5-2.3 A resolution; Streptococcus pneumoniae [Nukui 2003]
- purified free enzyme and enzyme-product complex, X-ray diffraction structure determination and analysis at 2.1-2.2 A resolution; Streptococcus agalactiae [Li 2001b]
- purified recombinant 111 kDa and 92 kDa enzyme forms, hanging drop vapour diffusion method, equal volumes of 0.001-0.005 ml of protein solution and reservoir solution, the latter containing 0.1 M cacodylate, pH 6.0, 30 mM KSCN, various amount of PEG-monomethyl ether 5000, over 1 ml reservoir solution, precipitation with PEG monomethyl ether 5000 and potassium thiocyanate at room temperature, X-ray diffraction structure determination and analysis at 2.1 A resolution; Streptococcus agalactiae [Jedrzejas 2000]
- purified recombinant fully active truncated enzyme form composed of the catalytic and C-terminal domains by two different method resulting in different crystal forms, 5 mg/ml protein in 10 mM Tris-HCl, pH 7.4, 150 mM NaCl, and 2 mM EDTA, hanging drop vapour diffusion method, mixing with an equal volume of reservoir solution containing 1. 30% PEG 2000 monomethyl ester, 0.1 M MES, pH 6.5, and 0.2 M ammonium sulfate, or 2. 70% w/v saturated malonic acid, pH 7.6, and 0.1 M sodium cacodylate, ph 6.6, several months, X-ray diffraction structure determination and analysis at 2.8 A resolution, molecular dynamic simulations; Streptococcus pneumoniae [Rigden 2006a]
- purified recombinant His-tagged enzyme, hanging drop vapour diffusion method, 0.001 ml of protein in 20 mM Tris-HCl, pH 8.0, 50 mM NaCl, 1 mM mercaptoethanol, and 1 mM EDTA, is mixed with 0.001 ml of reservoir solution, and equilibrated against 0.25 ml of reservoir solution, a few weeks, X-ray diffraction structure determination and analysis at 2.5 A resolution, molecular-replacement method; Streptococcus suis [Khan 2013]
- purified recombinant truncated wid-type enzyme and selenomethionine derivative, comprising residues Ala168-Ala893, in 3.5 M ammonium sulfate, 200 mM sodium cacodylate, pH 6.0, cryoprotection in 30% xylitol, heavy atom derivative X-ray diffraction structure determination and analysis at 1.56 A resolution; Streptococcus pneumoniae [Li 2000]
- truncated 83000 Da functional form is cloned into the pET-21d vector; Streptococcus pneumoniae [Jedrzejas 1998a]

References:
[Ozegowski 1981] Ozegowski, J.H.; Gerlach, D.; K๖hler, W. Reinigung und Charakterisierung von Streptokokken-Hyaluronatlyase (1981), Zentralbl. Bakteriol. Parasitenkd. Infektionskr. Hyg., 249, 310-322.
[Ingham 1979] Ingham, E.; Holland, K.T.; Gowland, G.; Cunliffe, W.J. Purification and partial characterization of hyaluronate lyase (EC 4.2.2.1) from Propionibacterium acnes (1979), J. Gen. Microbiol., 115, 411-418.
[Hill 1976] Hill, J. Purification and properties of streptococcal hyaluronate lyase (1976), Infect. Immun., 14, 726-735.
[Abramson 1973] Abramson, C. Staphylococcal hyaluronate lyase (1973), Contrib. Microbiol. Immunol., 1, 376-389.
[Rautela 1973] Rautela, G.S.; Abramson, C. Crystallization and partial characterization of Staphylococcus aureus hyaluronate lyase (1973), Arch. Biochem. Biophys., 158, 687-694.
[Gerlach 1972a] Gerlach, D.; Köhler, W. Hyaluronatlyase von Streptococcus pyogenes. II. Charakterisierung der Hyaluronatlyase (EC 4.2.99.1) (1972), Zentralbl. Bakteriol. Parasitenkd. Infektionskr. Hyg., 221, 296-302.
[Vesterberg 1968] Vesterberg, O. Studies on extracellular proteins from Staphylococcus aureus. 3. Investigations on the heterogeneity of hyaluronate lyase using the method of isoelectric focusing (1968), Biochim. Biophys. Acta, 168, 218-227.
[Abramson 1968] Abramson, C.; Friedman, H. Staphylococcal hyaluronate lyase: purification and characterization studies (1968), J. Bacteriol., 96, 886-892.
[Arvidson 1983] Arvidson, S.O. Extracellular enzymes from Staphylococcus aureus (1983), Staphylococci and Staphylococcal infections (Easmon, C. S. F. ; Adlam, C. , ed. ), 2, 745-808.
[Bautista 1986] Bautista, J.; Chico, E.; Machado, A. Effects of discharged fraction in repeated batch culture for hyaluronate lyase production (1986), J. Ferment. Technol., 64, 419-424.
[Steiner 1997] Steiner, B.; Romero-Steiner, S.; Cruce, D.; George, R. Cloning and sequencing of the hyaluronate lyase gene from Propionibacterium acnes (1997), Can. J. Microbiol., 43, 315-321.
[Jedrzejas 1998a] Jedrzejas, M.J.; Chantalat, L.; Mewbourne, R.B. Crystallization and preliminary X-ray analysis of Streptococcus pneumoniae hyaluronate lyase (1998), J. Struct. Biol., 121, 73-75.
[Jedrzejas 1998b] Jedrzejas, M.J.; Mewbourne, R.B.; Chantalat, L.; McPherson, D.T. Expression and purification of Streptococcus pneumoniae hyaluronate lyase from Escherichia coli (1998), Protein Expr. Purif., 13, 83-89.
[Pritchard 1994] Pritchard, D.G.; Lin, B.; Willingham, T.R.; Baker, J.R. Characterization of the group B streptococcal hyaluronate lyase (1994), Arch. Biochem. Biophys., 315, 431-437.
[Suzuki 2002] Suzuki, K.; Terasaki, Y.; Uyeda, M. Inhibition of hyaluronidases and chondroitinases by fatty acids (2002), J. Enzyme Inhib. Med. Chem., 17, 183-186.
[Okorukwu 2003] Okorukwu, O.; Vercruysse, K.P. Effects of ascorbic acid and analogs on the activity of testicular hyaluronidase and hyaluronan lyase on hyaluronan (2003), J. Enzyme Inhib. Med. Chem., 18, 377-382.
[Jedrzejas 2000] Jedrzejas, M.J.; Chantalat, L. Structural studies of streptococcus agalactiae hyaluronate lyase (2000), Acta Crystallogr. Sect. D, 56, 460-463.
[Baker 2002] Baker, J.R.; Dong, S.; Pritchard, D.G. The hyaluronan lyase of Streptococcus pyogenes bacteriophage H4489A (2002), Biochem. J., 365, 317-322.
[Li 2000] Li, S.; Kelly, S.J.; Lamani, E.; Ferraroni, M.; Jedrzejas, M.J. Structural basis of hyaluronan degradation by Streptococcus pneumoniae hyaluronate lyase (2000), EMBO J., 19, 1228-1240.
[Oettl 2003] Oettl, M.; Hoechstetter, J.; Asen, I.; Bernhardt, G.; Buschauer, A. Comparative characterization of bovine testicular hyaluronidase and a hyaluronate lyase from Streptococcus agalactiae in pharmaceutical preparations (2003), Eur. J. Pharm. Sci., 18, 267-277.
[Hynes 2000] Hynes, W.L.; Walton, S.L. Hyaluronidases of Gram-positive bacteria (2000), FEMS Microbiol. Lett., 183, 201-207.
[Kelly 2001] Kelly, S.J.; Taylor, K.B.; Li, S.; Jedrzejas, M.J. Kinetic properties of Streptococcus pneumoniae hyaluronate lyase (2001), Glycobiology, 11, 297-304.
[Suzuki 2001] Suzuki, A.; Toyoda, H.; Toida, T.; Imanari, T. Preparation and inhibitory activity on hyaluronidase of fully O-sulfated hyaluro-oligosaccharides (2001), Glycobiology, 11, 57-64.
[Li 2001a] Li, S.; Taylor, K.B.; Kelly, S.J.; Jedrzejas, M.J. Vitamin C inhibits the enzymatic activity of Streptococcus pneumoniae hyaluronate lyase (2001), J. Biol. Chem., 276, 15125-15130.
[Li 2001b] Li, S.; Jedrzejas, M.J. Hyaluronan binding and degradation by Streptococcus agalactiae hyaluronate lyase (2001), J. Biol. Chem., 276, 41407-41416.
[Jedrzejas 2002] Jedrzejas, M.J.; Mello, L.V.; de Groot, B.L.; Li, S. Mechanism of hyaluronan degradation by Streptococcus pneumoniae hyaluronate lyase. Structures of complexes with the substrate (2002), J. Biol. Chem., 277, 28287-28297.
[Mello 2002] Mello, L.V.; De Groot, B.L.; Li, S.; Jedrzejas, M.J. Structure and flexibility of Streptococcus agalactiae hyaluronate lyase complex with its substrate. Insights into the mechanism of processive degradation of hyaluronan (2002), J. Biol. Chem., 277, 36678-36688.
[Akhtar 2003] Akhtar, M.S.; Bhakuni, V. Streptococcus pneumoniae hyaluronate lyase contains two non-cooperative independent folding/unfolding structural domains: characterization of functional domain and inhibitors of enzyme (2003), J. Biol. Chem., 278, 25509-25516.
[Nukui 2003] Nukui, M.; Taylor, K.B.; McPherson, D.T.; Shigenaga, M.K.; Jedrzejas, M.J. The function of hydrophobic residues in the catalytic cleft of Streptococcus pneumoniae hyaluronate lyase. Kinetic characterization of mutant enzyme forms (2003), J. Biol. Chem., 278, 3079-3088.
[Rigden 2003] Rigden, D.J.; Jedrzejas, M.J. Structures of Streptococcus pneumoniae hyaluronate lyase in complex with chondroitin and chondroitin sulfate disaccharides. Insights into specificity and mechanism of action (2003), J. Biol. Chem., 278, 50596-50606.
[Ponnuraj 2000] Ponnuraj, K.; Jedrzejas, M.J. Mechanism of hyaluronan binding and degradation: structure of Streptococcus pneumoniae hyaluronate lyase in complex with hyaluronic acid disaccharide at 1.7 A resolution (2000), J. Mol. Biol., 299, 885-895.
[Pritchard 2000] Pritchard, D.G.; Trent, J.O.; Zhang, P.; Egan, M.L.; Baker, J.R. Characterization of the active site of group B streptococcal hyaluronan lyase (2000), Proteins Struct. Funct. Genet., 40, 126-134.
[Maccari 2004] Maccari, F.; Tripodi, F.; Volpi, N. High-performance capillary electrophoresis separation of hyaluronan oligosaccharides produced by Streptomyces hyalurolyticus hyaluronate lyase (2004), Carbohydr. Polym., 56, 55-63.
[Kuehn 2004] Kuehn, A.V.; Ozegowski, J.H.; Peschel, G.; Neubert, R.H. Complementary exploration of the action pattern of hyaluronate lyase from Streptococcus agalactiae using capillary electrophoresis, gel-permeation chromatography and viscosimetric measurements (2004), Carbohydr. Res., 339, 2541-2547.
[Stern 2006] Stern, R.; Jedrzejas, M.J. Hyaluronidases: their genomics, structures, and mechanisms of action (2006), Chem. Rev., 106, 818-839.
[Akhtar 2004] Akhtar, M.S.; Bhakuni, V. Streptococcus pneumoniae hyaluronate lyase: an overview (2004), Curr. Sci., 86, 285-295.
[King 2004] King, S.J.; Allen, A.G.; Maskell, D.J.; Dowson, C.G.; Whatmore, A.M. Distribution, genetic diversity, and variable expression of the gene encoding hyaluronate lyase within the Streptococcus suis population (2004), J. Bacteriol., 186, 4740-4747.
[Mishra 2006] Mishra, P.; Akhtar, M.S.; Bhakuni, V. Unusual structural features of the bacteriophage-associated hyaluronate lyase (hylp2) (2006), J. Biol. Chem., 281, 7143-7150.
[Rigden 2006a] Rigden, D.J.; Littlejohn, J.E.; Joshi, H.V.; de Groot, B.L.; Jedrzejas, M.J. Alternate structural conformations of Streptococcus pneumoniae hyaluronan lyase: insights into enzyme flexibility and underlying molecular mechanism of action (2006), J. Mol. Biol., 358, 1165-1178.
[Allen 2004] Allen, A.G.; Lindsay, H.; Seilly, D.; Bolitho, S.; Peters, S.E.; Maskell, D.J. Identification and characterisation of hyaluronate lyase from Streptococcus suis (2004), Microb. Pathog., 36, 327-335.
[Salmen 2005] Salmen, S.; Hoechstetter, J.; Kaesbauer, C.; Paper, D.H.; Bernhardt, G.; Buschauer, A. Sulphated oligosaccharides as inhibitors of hyaluronidases from bovine testis, bee venom and Streptococcus agalactiae (2005), Planta Med., 71, 727-732.
[Yang 2006] Yang, P.; Lee, C. Purification of recombinant hyaluronan lyase of Streptococcus pyogenes bacteriophage H4489A expressed in Escherichia coli and its application for the specific determination of hyaluronan concentration (2006), Carbohydr. Polym., 65, 159-164.
[Rigden 2006b] Rigden, D.J.; Botzki, A.; Nukui, M.; Mewbourne, R.B.; Lamani, E.; Braun, S.; von Angerer, E.; Bernhardt, G.; Dove, S.; Buschauer, A.; Jedrzejas, M.J. Design of new benzoxazole-2-thione-derived inhibitors of Streptococcus pneumoniae hyaluronan lyase: structure of a complex with a 2-phenylindole (2006), Glycobiology, 16, 757-765.
[Akhtar 2006] Akhtar, M.S.; Krishnan, M.Y.; Bhakuni, V. Insights into the mechanism of action of hyaluronate lyase: role of C-terminal domain and Ca2+ in the functional regulation of enzyme (2006), J. Biol. Chem., 281, 28336-28344.
[Harada 2007] Harada, H.; Takahashi, M. CD44-dependent intracellular and extracellular catabolism of hyaluronic acid by hyaluronidase-1 and -2 (2007), J. Biol. Chem., 282, 5597-5607.
[Mishra 2009] Mishra, P.; Bhakuni, V. Self-assembly of bacteriophage-associated hyaluronate lyase (HYLP2) into an enzymatically active fibrillar film (2009), J. Biol. Chem., 284, 5240-5249.
[Lindsay 2009] Lindsay, A.M.; Zhang, M.; Mitchell, Z.; Holden, M.T.; Waller, A.S.; Sutcliffe, I.C.; Black, G.W. The Streptococcus equi prophage-encoded protein SEQ2045 is a hyaluronan-specific hyaluronate lyase that is produced during equine infection (2009), Microbiology, 155, 443-449.
[El-Safory 2011] El-Safory, N.; Lee, G.; Lee, C. Characterization of hyaluronate lyase from Streptococcus pyogenes bacteriophage H4489A (2011), Carbohydr. Polym., 84, 1182-1191.
[Braun 2011] Braun, S.; Botzki, A.; Salmen, S.; Textor, C.; Bernhardt, G.; Dove, S.; Buschauer, A. Design of benzimidazole- and benzoxazole-2-thione derivatives as inhibitors of bacterial hyaluronan lyase (2011), Eur. J. Med. Chem., 46, 4419-4429.
[Reese 2010] Reese, K.L.; Aravindan, R.G.; Griffiths, G.S.; Shao, M.; Wang, Y.; Galileo, D.S.; Atmuri, V.; Triggs-Raine, B.L.; Martin-Deleon, P.A. Acidic hyaluronidase activity is present in mouse sperm and is reduced in the absence of SPAM1: evidence for a role for hyaluronidase 3 in mouse and human sperm (2010), Mol. Reprod. Dev., 77, 759-772.
[Khan 2013] Khan, A.H.; Mohamed Omar, Y.M.; Kakar, M.A.; Bangulzai, N. Crystallization and preliminary crystallographic analysis of recombinant hyaluronate lyase from Streptococcus suis (2013), Acta Crystallogr. Sect. F, 69, 673-675.
[Singh 2014] Singh, S.K.; Malhotra, S.; Akhtar, M.S. Characterization of hyaluronic acid specific hyaluronate lyase (HylP) from Streptococcus pyogenes (2014), Biochimie, 102, 203-210.
[Zheng 2012] Zheng, M.; Zhang, H.; Xu, D. Initial events in the degradation of hyaluronan catalyzed by hyaluronate lyase from Spectrococcus pneumoniae: QM/MM simulation (2012), J. Phys. Chem. B, 116, 11166-11172.
[Zhu 2017] Zhu, C.; Zhang, J.; Li, L.; Zhang, J.; Jiang, Y.; Shen, Z.; Guan, H.; Jiang, X. Purification and characterization of hyaluronate lyase from Arthrobacter globiformis A152 (2017), Appl. Biochem. Biotechnol., 182, 216-228 .
[Sun 2015] Sun, X.; Wang, Z.; Bi, Y.; Wang, Y.; Liu, H. Genetic and functional characterization of the hyaluronate lyase HylB and the beta-N-acetylglucosaminidase HylZ in Streptococcus zooepidemicus (2015), Curr. Microbiol., 70, 35-42 .
[Kurata 2015] Kurata, A.; Matsumoto, M.; Kobayashi, T.; Deguchi, S.; Kishimoto, N. Hyaluronate lyase of a deep-sea Bacillus niacini (2015), Mar. Biotechnol., 17, 277-284 .